SH2D1A (SH2 domain containing 1A)
Signalling relations curated in SPIKE. Organism: Homo sapiens.

Upstream: TP53 activates (+) SH2D1A by transcription regulation. Automated transfer [Riley 2008, PMID 18431400]
Upstream: CREB1 activates (+) SH2D1A by transcription regulation. CREB1 TF target genes [Sherman 2010, PMID 20864035]
Interacts with: FYN (IP) [PMID 16713569, 16983070]; LCK (Y2H) [PMID 15096483]; SLAMF1 [PMID 10607564]; CD244 (IP) [PMID 16983070]; FYB1 (Y2H) [PMID 15096483]; ARHGEF6 (Y2H) [PMID 16983070]; EGFR [PMID 16273093]; ARHGEF7 (IP) [PMID 16983070]; ERBB3 [PMID 16273093]; CDC42 [PMID 16983070]